Phanquinone (INN)
KEGG drug D07359

[Properties]
* Formula: C12H6N2O2
* Exact mass: 210.0429
* Mol weight: 210.1882

[Efficacy]
* Antiprotozoal

[Classification]
* Anatomical Therapeutic Chemical (ATC) classification > P ANTIPARASITIC PRODUCTS, INSECTICIDES AND REPELLENTS > P01 ANTIPROTOZOALS > P01A AGENTS AGAINST AMOEBIASIS AND OTHER PROTOZOAL DISEASES > P01AX Other agents against amoebiasis and other protozoal diseases > P01AX04 Phanquinone
* Antimicrobials > Antiparasitics > Agents against Amebiasis and other antiprotozoals > Others

[Comment]
* ATC code: P01AX04

[Cross-references]
* CAS: 84-12-8
* PubChem: 51091696
* LigandBox: D07359
* NIKKAJI: J4.892E
